Participants:
- 9-cis-4-hydroxyretinoate: CHEBI:139253; formula C20H27O3, charge -1; SMILES CC1=C(/C=C/C(C)=C\C=C\C(C)=C\C(=O)[O-])C(C)(C)CCC1O
- reduced [NADPH--hemoprotein reductase]: GENERIC:11964; reactive part FMNH2 (CHEBI:57618)
- O2 [dioxygen]: CHEBI:15379; formula O2, charge 0; SMILES O=O
- 9-cis-4-oxoretinoate: CHEBI:139254; formula C20H25O3, charge -1; SMILES CC1=C(/C=C/C(C)=C\C=C\C(C)=C\C(=O)[O-])C(C)(C)CCC1=O
- oxidized [NADPH--hemoprotein reductase]: GENERIC:11965; reactive part FMN (CHEBI:58210)
- H(+) [hydron]: CHEBI:15378; formula H, charge 1; SMILES [H+]
- 2 x H2O [water]: CHEBI:15377; formula H2O, charge 0; SMILES O
Reaction SMILES (left to right): CC1=C(/C=C/C(C)=C\C=C\C(C)=C\C(=O)[O-])C(C)(C)CCC1O.CC1=C(C)C=C2C(=C1)NC1=C(NC(=O)NC1=O)N2C[C@H](O)[C@H](O)[C@H](O)COP(=O)([O-])[O-].O=O>>CC1=C(/C=C/C(C)=C\C=C\C(C)=C\C(=O)[O-])C(C)(C)CCC1=O.CC1=C(C)C=C2C(=C1)/N=C1/C(=O)[N-]C(=O)N=C1N2C[C@H](O)[C@H](O)[C@H](O)COP(=O)([O-])[O-].[H]O[H].[H]O[H].[H+]
Status: approved, chemically balanced.

Enzymes curated in Swiss-Prot (2 proteins, 2 organisms):
- Homo sapiens (Human): CYP26C1, Cytochrome P450 26C1 (Q6V0L0; physiological direction left-to-right; curator inference; PMID:14532297)
- Mus musculus (Mouse): Cyp26c1, Cytochrome P450 26C1 (B2RXA7; physiological direction left-to-right; by similarity)

Literature: PMID:14532297

These participants make up RHEA:75855: 9-cis-4-hydroxyretinoate + reduced [NADPH--hemoprotein reductase] + O2 = 9-cis-4-oxoretinoate + oxidized [NADPH--hemoprotein reductase] + 2 H2O + H(+)
